UMP biosynthesis via de novo pathway in Saccharolobus islandicus (strain Y.G.57.14 / Yellowstone #1) (Sulfolobus islandicus)

Class: Pyrimidine metabolism

Sub-pathway: (S)-dihydroorotate from bicarbonate
Step 1 of 3: Carbamoyl phosphate synthase large chain, gene carB (YG5714_1497), UniProt C3NEM0, EC 6.3.4.16, 6.3.5.5
  hydrogencarbonate + L-glutamine + 2 ATP + H2O = carbamoyl phosphate + L-glutamate + 2 ADP + phosphate + 2 H(+) [RHEA:18633]
  hydrogencarbonate + NH4(+) + 2 ATP = carbamoyl phosphate + 2 ADP + phosphate + 2 H(+) [RHEA:18029]
  Cofactors: Mg(2+), Mn(2+)
  Evidence for the pathway: by sequence model
Step 2 of 3: Aspartate carbamoyltransferase catalytic subunit, gene pyrB (YG5714_1522), UniProt C3NEP5, EC 2.1.3.2
  carbamoyl phosphate + L-aspartate = N-carbamoyl-L-aspartate + phosphate + H(+) [RHEA:20013]
  Evidence for the pathway: by sequence model
